Compound: NDP-4-oxo-6-deoxy-D-mannose
KEGG compound C21315

## Properties
* Formula: C11H19O14P2R

## Reactions
* NDP-D-mannose <=> NDP-4-oxo-6-deoxy-D-mannose (R11430)
* NDP-4-oxo-6-deoxy-D-mannose <=> NDP-2,6-dideoxy-D-glycero-hex-2-enos-4-ulose (R11431)

## Pathways
* Biosynthesis of enediyne antibiotics (map01059)
* Biosynthesis of secondary metabolites (map01110)

## Cross-references
* PubChem: 319902562
